Suggested model of the modulatory function of MdWRKY75e in response to AAAP infection
MdWRKY75e enhances resistance to Alternaria alternata in Malus domestica. Yingjun Hou, et al. Hortic Res. 2021;8:225. PMC8502781, F13

The JA signaling pathway is activated by AAAP (A. alternata apple pathotype) infection, resulting in increased expression levels of MdWRKY75e, which in turn modulates MdLAC7 by binding to W-box elements in its promoter. Upregulation of the MdWRKY75e–MdLAC7 interaction boosts laccase and lignin synthesis to strengthen mechanical defense capabilities, allowing AAAP infection-associated damage to be mitigated by sustaining ROS equilibrium and PR gene regulation
